Kinetic measurements of one enzymatic reaction
Oryza sativa: tricin synthase (EC 2.1.1.175), ROMT-17 (Q7F8T6). Source: Cation dependent O-methyltransferases from rice (PMID 17943312).
  forward direction; recombinant; pH 7.5, 37 °C; Vmax 0.00058 katal g^-1, concentration(unknown compound) 0.05 mg/ml, concentration(S-Adenosyl-L-methionine) 0.0001 M, kcat/Km(Tricin) 949 M^-1 s^-1, Km(Tricin) 3.6e-05 M
Oryza sativa: tricin synthase (EC 2.1.1.175), ROMT-15 (Q9XGP7). Source: Cation dependent O-methyltransferases from rice (PMID 17943312).
  forward direction; recombinant; pH 7.5, 37 °C; concentration(S-Adenosyl-L-methionine) 0.0001 M, kcat/Km(Tricin) 2830 M^-1 s^-1, Km(Tricin) 7.2e-05 M, Vmax 3.876e-06 katal g^-1, concentration(unknown compound) 0.02 mg/ml
Triticum aestivum: tricetin 3',4',5'-O-trimethyltransferase (EC 2.1.1.169).
  forward direction; rate law Michaelis-Menten; recombinant; pH 7.6, 30 °C; concentration(S-Adenosyl-L-methionine) 5e-05 M, Km(Tricetin) 4.07e-06 M, Vmax 1.164e-08 katal g^-1, concentration(Tricetin) 5e-06 to 0.0001 M
Triticum aestivum: tricetin 3',4',5'-O-trimethyltransferase (EC 2.1.1.169), OMT2 (Q38J50). Source: Sequential O-methylation of tricetin by a single gene product in wheat (PMID 16730127).
  forward direction; tissue leaf; rate law Michaelis-Menten; recombinant; pH 7.6, 30 °C; Km(Tricetin) 3.73e-06 M, Vmax/Km(Tricetin) 0.03831 katal M^-1 g^-1, concentration(S-Adenosyl-L-methionine) 4e-05 M, concentration(Tricetin) 5e-06 to 5e-05 M, concentration(unknown compound) 0.002 mg/ml, Vmax 1.429e-07 katal g^-1
  forward direction; tissue leaf; rate law Michaelis-Menten; recombinant; pH 7.6, 30 °C; Vmax 1.429e-07 katal g^-1, Km(S-Adenosyl-L-methionine) 3.33e-06 M, concentration(S-Adenosyl-L-methionine) 1e-05 to 8e-05 M, concentration(Tricetin) 8e-05 M, concentration(unknown compound) 0.002 mg/ml

Reaction: 2 S-Adenosyl-L-methionine + Tricetin <-> 2 S-Adenosyl-L-homocysteine + Tricin (SABIO-RK)